Organism: Lactiplantibacillus plantarum (strain ATCC BAA-793 / NCIMB 8826 / WCFS1) (Lactobacillus plantarum)

Sub-pathway: CTP from cytidine
Step 1 of 3: Uridine kinase, gene udk (lp_1562), UniProt Q88WR0, EC 2.7.1.48
  uridine + ATP = UMP + ADP + H(+) [RHEA:16825]
  cytidine + ATP = CMP + ADP + H(+) [RHEA:24674]
  Location: Cytoplasm
  Evidence for the pathway: by sequence model

Pathway: CTP biosynthesis via salvage pathway (pyrimidine metabolism) in Lactiplantibacillus plantarum (strain ATCC BAA-793 / NCIMB 8826 / WCFS1) (Lactobacillus plantarum).
